Pth (MGI:MGI:97799)
Organism: Mus musculus
Type: Gene Ontology causal activity model

Annotated activities:
- Pth has hormone activity [direct assay: PMID 11606467]
- Pth acts causally upstream of or within positive regulation of signal transduction [mutant phenotype: PMID 15910753]
- Pth acts causally upstream of or within regulation of gene expression (occurs in metanephros; input Nr4a3) [direct assay: PMID 15910753]
- Pth acts causally upstream of or within positive regulation of transcription by RNA polymerase II [sequence orthology: PMID 19723499]
- Pth acts causally upstream of or within regulation of gene expression (occurs in head; input Nr4a3) [direct assay: PMID 15910753]
- Pth acts causally upstream of or within positive regulation of transcription by RNA polymerase II (input Spp1) [direct assay: PMID 15910753]
- Pth acts causally upstream of or within positive regulation of transcription by RNA polymerase II (input Nr4a2) [direct assay: PMID 15910753]
- Pth acts causally upstream of or within adenylate cyclase-activating G protein-coupled receptor signaling pathway (occurs in T cell) [direct assay: PMID 19723499]
- Pth acts causally upstream of or within adenylate cyclase-activating G protein-coupled receptor signaling pathway [sequence orthology: PMID 9008714]
- Pth acts causally upstream of or within negative regulation of apoptotic process in bone marrow cell [genetic interaction: PMID 21048959]
- Pth acts causally upstream of or within regulation of gene expression (occurs in bone; input Nr4a3) [direct assay: PMID 15910753]
- Pth acts causally upstream of or within positive regulation of osteoclast proliferation [genetic interaction: PMID 21048959]
- Pth acts causally upstream of or within regulation of gene expression (occurs in head; input Nr4a1) [direct assay: PMID 15910753]
- Pth acts causally upstream of or within regulation of gene expression (occurs in metanephros; input Nr4a2) [direct assay: PMID 15910753]
- Pth acts causally upstream of or within regulation of gene expression (occurs in head; input Nr4a2) [direct assay: PMID 15910753]
- Pth acts causally upstream of or within macromolecule biosynthetic process [sequence orthology: PMID 19723499]
- Pth acts causally upstream of or within regulation of gene expression (occurs in bone; input Nr4a2) [direct assay: PMID 15910753]
- Pth acts causally upstream of or within homeostasis of number of cells within a tissue [genetic interaction: PMID 21048959]
- Pth acts causally upstream of or within regulation of gene expression [sequence orthology: PMID 9008714]
- Pth acts causally upstream of or within intracellular calcium ion homeostasis [direct assay: PMID 12488435]
- Pth acts causally upstream of or within regulation of gene expression (occurs in metanephros; input Nr4a1) [direct assay: PMID 15910753]
- Pth acts causally upstream of or within positive regulation of cell proliferation in bone marrow [genetic interaction: PMID 21048959]
- Pth acts causally upstream of or within regulation of gene expression (occurs in bone; input Nr4a1) [direct assay: PMID 15910753]
Other statements:
- Pth (located in extracellular region) [direct assay: PMID 24259513]